# CDC40 mutation
KEGG variant 51362v1, Homo sapiens
Type: Loss of function
Gene: CDC40  cell division cycle 40

Variations:
  mutations; OmimVar: 605585

Networks:
  Spliceosome (nt06547)

Diseases:
  Pontocerebellar hypoplasia (H00897)

References:
  Chai G et al. Mutations in Spliceosomal Genes PPIL1 and PRP17 Cause Neurodegenerative Pontocerebellar Hypoplasia with Microcephaly. Neuron 109:241-256.e9 (2021) doi:10.1016/j.neuron.2020.10.035
